# 9-Bromo-16alpha-methyl-pregn-4-ene-3,11,20-trione
KEGG compound C14918

[Properties]
- Formula: C22H29BrO3
- Exact mass: 420.13
- Mol weight: 421.3679

[Cross-references]
- PubChem: 17395916
- ChEBI: 79443
- NIKKAJI: J2.790.715F
